Caption: Autophagy is regulated by the Akt-mTOR signaling cascade which negatively regulates the activity of the Atg1 kinase complex. The pathway is often artificially manipulated with chemical inhibitors such as rapamycin (induction) and 3-methyladenine (3-MA; repression). Once induced, the activated class III phosphatidylinositol kinase (PtdIns3K) complex attracts additional autophagy proteins (e.g. LC3-II) to the growing phagophore through the release of phosphatidylinositol-3 phosphate (PI(3)p). The selective autophagy receptor p62 binds to ubiquitin chains conjugated to viral proteins such as alphavirus capsid proteins. These complexes interact with the membrane anchored LC3-II proteins thereby immobilizing the viral cargo within the growing autophagosome. Subsequently, mature autophagosomes fuse with lysosomes which facilitate acidification of the autophagolysosomes and degradation of the contents. A number of arboviruses can induce autophagy by blocking the activity of Akt. This occurs through a number mechanisms including direct inhibition (flavivirus NS4A/NS4B), signal transduction (vesicular stomatitis virus (VSV) and Rift Valley fever virus (RVFV) ((?) demarcates conflicting reports), or viral-induced ER-stress. The results of this induction can either be beneficial, detrimental or both. Autophagy functions in an antiviral capacity during VSV, RVFV and alphavirus infection and certain aspects of autophagy, such as p62 facilitated degradation and FAM134B-mediated reticulophagy, antagonize flavivirus replication. However, flaviviruses (e.g. DENV) also benefit from elevated levels of available ATP via increased lipid metabolism and autophagy-associated virion maturation. While this is the current working model of arbovirus-autophagy interactions in mammals, many unknowns remain. Further, it is unclear how well this will translate to autophagy-arbovirus infection of mosquitoes.
Paper: IMPLICATIONS OF AUTOPHAGY ON ARBOVIRUS INFECTION OF MOSQUITOES. DOUG E. BRACKNEY. Curr Opin Insect Sci. 2017 Aug;22:1-6. PMC6527323, F1
Pathway figure: IMPLICATIONS OF AUTOPHAGY ON ARBOVIRUS INFECTION OF MOSQUITOES
